ferric-sorbitol-citrate
organism not stated, Comparative Toxicogenomics Database, MeSH C421458

Ferric-sorbitol-citrate results in decreased expression of:
- BCL2 (PMID 17257079)

Ferric-sorbitol-citrate results in increased expression of:
- TP53 (PMID 17257079)
